lomefloxacin
Homo sapiens, Comparative Toxicogenomics Database, MeSH C053091

Lomefloxacin affects the expression of mRNA:
- HLA-B (PMID 25811541)

Lomefloxacin binds to protein:
- KCNH2 (PMID 34058295)
